# Orange peel tincture (JP19)
KEGG drug D06500
Also called: Orange peel tincture, sweet (NF); Osbeck (TN)

[Properties]
Source: Citrus aurantium, Citrus sinensis
Component: d-Limonene, Naringin, Neohesperidin, Rhoifolin, Limonin, Pectin, Monoterpene alcohols, Monoterpene ester, Monoterlpene carbonyls, Sesquiterpenes, Coumarins, 2-Alkenyls

[Efficacy]
Pharmaceutic aid (flavor)

[Classification]
Therapeutic category of drugs in Japan > 2  Agents affecting individual organs > 23  Digestive organ agents > 233  Stomachics and digestives > 2333  Bitter agents
Crude drugs > Dicot plants: rosids > Rutaceae (rue family)
Drugs listed in the Japanese Pharmacopoeia > Crude drugs

[Comment]
Orange peel tincture: Rutaceae (rue family) Citrus aurantium peel
Major component: Limonene
Orange peel tincture, sweet: Rutaceae (rue family) Citrus sinensis peel
Therapeutic category: 2333

[Cross-references]
PubChem: 47208156
